Presenilin 1 Regulates Membrane Homeostatic Pathways that are Dysregulated in Alzheimer’s Disease
Presenilin 1 Regulates Membrane Homeostatic Pathways that are Dysregulated in Alzheimer’s Disease. Carol A. Deaton, et al. J Alzheimers Dis. ;77(3):961-977. PMC8056533, F2

Proposed mechanism for PS1-mediated regulation of endocytosis and the subsequent impact on LPR1 turnover and tau uptake. A) PS1 is present at the cell surface and within multiple vacuolar structures. PS1 is postulated to largely localize within endocytic compartments and regulate their trafficking and fusion. PS1 is also reported to maintain lysosome function which allows for degradation of endocytic cargo after fusion event which forms the endolysosome. LPR1 (low-density lipoprotein receptor-related protein-1) binds tau at the cell surface and is internalized and trafficked to the sorting endosome. At the sorting endosome, LRP1 can be dissociated from tau and recycled to the surface; unbound tau is trafficked toward the functional degradative pathway. Alternatively, tau may remain associated with LRP1 and trafficked to the endocytic recycling compartment (ERC). From the ERC, tau and LRP1 can enter a maturing endosome and dissociate. LRP1 is recycled to the plasma membrane via the slow recycling route, whereas tau is retained in an endosomal compartment and targeted for degradation. As part of steady state LRP1 turnover, associated LRP1 and tau can also be internalized at the ERC into an intra-luminal vesicle (ILV) and trafficked together towards a multivesicular body (MVB), which is also considered a late endosome. From the MVB tau and LRP1 are degraded after fusion with a lysosome. B) Mutant PS1, however, inhibits lysosomal clearance and thus potentially return of LPR1 (with or without tau ligand) to the cell surface from the sorting endosome and from the ERC. Due to inappropriate trafficking, endosomal compartments retain cargo, increasing overall expression of both tau and LRP1. Tau can then leak from endosomal compartments and act as a seed for endogenous, cytosolic tau seen in Alzheimer’s disease. To compensate for disruption of degradative trafficking and vesicular burden, PS1 mutant cells can exocytose tau that has accumulated in MVBs, thereby propagating tau spread.

Automatic matches of the figure's words to Homo sapiens gene names (unchecked): LRP1
